MNXR193958: reaction in the MetaNetX namespace

Reaction: GDP (MNXM1103285) + alpha-D-Rha4NFo-(1->2)-alpha-D-Rha4NFo-(1->3)-alpha-D-Man-(1->3)-alpha-D-Man-(1->3)-beta-D-QuiNAc-PP-Und (MNXM1132969) + H(+) (MNXM1) = GDP-N-formyl-alpha-D-perosamine (MNXM1129570) + alpha-D-Rha4NFo-(1->3)-alpha-D-Man-(1->3)-alpha-D-Man-(1->3)-beta-D-QuiNAc-PP-Und (MNXM1132968)
Mass and charge balanced.
EC numbers: 2.4.1

The same reaction in each source database:
- MetaCyc RXN2B4Q-46: GDP-N-formyl-alpha-D-perosamine + alpha-D-Rha4NFo-(1->3)-alpha-D-Man-(1->3)-alpha-D-Man-(1->3)-beta-D-QuiNAc-PP-Und => alpha-D-Rha4NFo-(1->2)-alpha-D-Rha4NFo-(1->3)-alpha-D-Man-(1->3)-alpha-D-Man-(1->3)-beta-D-QuiNAc-PP-Und + GDP + H+
